Exploiting the STAT3 Nexus in Cancer-Associated Fibroblasts to Improve Cancer Therapy
Exploiting the STAT3 Nexus in Cancer-Associated Fibroblasts to Improve Cancer Therapy. Amr Allam, et al. Front Immunol. 2021;12:767939. PMC8632218, F1

Canonical and non-canonical STAT3 signaling. Binding of ligands such as cytokines and growth factors to their cognate receptors stimulate receptor dimerization and recruitment of Janus kinase (JAK). JAK phosphorylates the cytoplasmic tails of the receptor to create a docking site for STAT3. In the canonical pathway, STAT3 is phosphorylated at the Tyr705 residue and form homodimers or STAT3:STAT1 heterodimers that modulate gene expression in the nucleus. Maximal transcriptional activation can also be induced by the non-canonical activation of STAT3 via phosphorylation at the Ser727 residue. p-Ser727 STAT3 can then translocate to the mitochondria to regulate the electron transport chain (ETC) and production of reactive oxygen species (ROS).
